SPOTS complex
Organism: Saccharomyces cerevisiae S288C
Complex Portal accession: CPX-3158
Also called: Serine Palmitoyltransferase Orm1/2, Tsc3, and Sac1 complex

Serine C-palmitoyltransferase (SPT) catalyzes the first committed step in the biosynthesis of sphingolipids: condensation of serine with palmitoyl-CoA to form 3-ketosphinganine. The catalytic activity depends on LCB1 and LCB2, and is stimulated several-fold by TSC3. The remaining components are believed to play regulatory roles. Mature sphingolipids are an essential component of the plasma membrane. Moreover, several intermediates in sphingolipid metabolism are important signaling molecules involved in control of growth and stress response. Tight regulation of this rate-limiting step in sphingolipid synthesis is therefore critical for lipid homeostasis, membrane biogenesis, protein quality control and trafficking through the secretory pathway. Regulation of sphingolipid synthesis is mediated by phosphorylation of ORM1 and ORM2 as well as by up-regulation of ORM2 protein levels. Sphingolipid depletion activates the TORC2 complex (CPX-1717), which triggers ORM1 and ORM2 phosphorylation by the protein kinase YPK1 (P12688). Inhibition of the nutrient-sensitive TORC1 complex (CPX-1715 /CPX-1716) triggers phosphorylation of ORM proteins by the protein kinase NPR1 (P22211). Increased phosphorylation of ORM proteins reduces their inhibitory activity resulting in stimulation of SPOTS and increased sphingolipid synthesis. In addition, the presence of the phosphoinositide phosphatase SAC1 (P32368) in the SPOTS complex appears to link sphingolipid synthesis to phosphoinositide signaling that controls ER functions and ER-to-Golgi traffic. Thus, the SPOTS complex may be responsible for coordinating sphingolipid homeostasis with a variety of processes that control cell growth and response to nutrients.

Properties: The presence of closely related gene products LCB1/2 and ORM1/2 suggest several variants of this complex may exist.

Gene Ontology: cellular sphingolipid homeostasis (GO:0090156); serine C-palmitoyltransferase activity (GO:0004758); serine palmitoyltransferase complex (GO:0017059)

Components:
LCB1 (Serine palmitoyltransferase 1, UniProt P25045)
SAC1 (Phosphatidylinositol-3-phosphatase SAC1, UniProt P32368)
LCB2 (Serine palmitoyltransferase 2, UniProt P40970)
ORM1 (Protein ORM1, UniProt P53224)
ORM2 (Protein ORM2, UniProt Q06144)
TSC3 (Serine palmitoyltransferase-regulating protein TSC3, UniProt Q3E790)

Ligands: myriocin (CHEBI:582124)
EC: 2.3.1.50
Evidence: physical interaction evidence used in manual assertion (ECO:0000353); intact:EBI-15838944
References: PMID 20182505, PMID 23737533